NDUFS4 (NADH:ubiquinone oxidoreductase subunit S4)
Homo sapiens, PhosphoSitePlus regulatory sites

Protein type: EC 1.6.5.3; EC 1.6.99.3; Energy Metabolism - oxidative phosphorylation; Mitochondrial; Oxidoreductase
UniProt: O43181

Modified sites with a known effect (1):
- S173 phosphorylation: WNKRTRVsTK_____ | function: intracellular localization | PMID 18291624
